A KEGG ortholog group

Reactions catalysed
L-Tyrosyl-[pcp] + Oxygen <=> beta-Hydroxy-L-tyrosyl-[pcp] + H2O (R06752)

Pathways
Novobiocin biosynthesis (map00401)
Metabolic pathways (map01100)
Biosynthesis of secondary metabolites (map01110)

Functional classification
KEGG Orthology (KO) > Brite Hierarchies > Protein families: metabolism > Cytochrome P450
Cytochrome P450 > Cytochrome P450, bacteria type > CYP163 family

Name of this ortholog: novobiocin biosynthesis protein NovI
KEGG ortholog K12702
Symbol: novI, CYP163A

Cross-references
COG: COG2124

References
Steffensky M et al. Identification of the novobiocin biosynthetic gene cluster of Streptomyces spheroides NCIB 11891. Antimicrob Agents Chemother 44:1214-22 (2000) doi:10.1128/AAC.44.5.1214-1222.2000
Pacholec M et al. NovJ/NovK catalyze benzylic oxidation of a beta-hydroxyl tyrosyl-S-pantetheinyl enzyme during aminocoumarin ring formation in novobiocin biosynthesis. Biochemistry 44:12819-26 (2005) doi:10.1021/bi051297m
